Curated chemical-gene interactions, Comparative Toxicogenomics Database (part 5 of 8)
Organism: Rattus norvegicus

- [bisphenol A co-treated with the compound co-treated with bisphenol S] results in increased expression of NDUFAB1 mRNA (PMID 36041667)
- [bisphenol A co-treated with the compound co-treated with bisphenol S] results in increased expression of NDUFB10 mRNA (PMID 36041667)
- [bisphenol A co-treated with the compound co-treated with bisphenol S] results in decreased expression of NDUFB11 mRNA (PMID 36041667)
- [bisphenol A co-treated with the compound co-treated with bisphenol S] results in increased expression of NDUFB6 mRNA (PMID 36041667)
- [bisphenol A co-treated with the compound co-treated with bisphenol S] results in decreased expression of NDUFB7 mRNA (PMID 36041667)
- [bisphenol A co-treated with the compound co-treated with bisphenol S] results in increased expression of NDUFB8 mRNA (PMID 36041667)
- [bisphenol A co-treated with the compound co-treated with bisphenol S] results in increased expression of NDUFS1 mRNA (PMID 36041667)
- [bisphenol A co-treated with the compound co-treated with bisphenol S] results in increased expression of NDUFS2 mRNA (PMID 36041667)
- [bisphenol A co-treated with the compound co-treated with bisphenol S] results in increased expression of NDUFS3 mRNA (PMID 36041667)
- [bisphenol A co-treated with the compound co-treated with bisphenol S] results in decreased expression of NDUFS5 mRNA (PMID 36041667)
- [bisphenol A co-treated with the compound co-treated with bisphenol S] results in increased expression of NDUFV1 mRNA (PMID 36041667)
- [bisphenol A co-treated with the compound co-treated with bisphenol S] results in decreased expression of NDUFV3 mRNA (PMID 36041667)
- [bisphenol A co-treated with the compound co-treated with bisphenol S] results in decreased expression of NECAP1 mRNA (PMID 36041667)
- [bisphenol A co-treated with the compound co-treated with bisphenol S] results in decreased expression of NEDD4 mRNA (PMID 36041667)
- [bisphenol A co-treated with the compound co-treated with bisphenol S] results in increased expression of NEDD8 mRNA (PMID 36041667)
- [bisphenol A co-treated with the compound co-treated with bisphenol S] results in decreased expression of NEFL mRNA (PMID 36041667)
- [bisphenol A co-treated with the compound co-treated with bisphenol S] results in decreased expression of NEFM mRNA (PMID 36041667)
- [bisphenol A co-treated with the compound co-treated with bisphenol S] results in increased expression of NELFB mRNA (PMID 36041667)
- [bisphenol A co-treated with the compound co-treated with bisphenol S] results in decreased expression of NEURL4 mRNA (PMID 36041667)
- [bisphenol A co-treated with the compound co-treated with bisphenol S] results in decreased expression of NEUROD6 mRNA (PMID 36041667)
- [bisphenol A co-treated with the compound co-treated with bisphenol S] results in decreased expression of NFATC3 mRNA (PMID 36041667)
- [bisphenol A co-treated with the compound co-treated with bisphenol S] results in decreased expression of NFE2L1 mRNA (PMID 36041667)
- [bisphenol A co-treated with the compound co-treated with bisphenol S] results in increased expression of NHERF1 mRNA (PMID 36041667)
- [bisphenol A co-treated with the compound co-treated with bisphenol S] results in increased expression of NHLH2 mRNA (PMID 36041667)
- [bisphenol A co-treated with the compound co-treated with bisphenol S] results in decreased expression of NISCH mRNA (PMID 36041667)
- [bisphenol A co-treated with the compound co-treated with bisphenol S] results in decreased expression of NIT1 mRNA (PMID 36041667)
- [bisphenol A co-treated with the compound co-treated with bisphenol S] results in increased expression of NKPD1 mRNA (PMID 36041667)
- [bisphenol A co-treated with the compound co-treated with bisphenol S] results in decreased expression of NKX2-1 mRNA (PMID 36041667)
- [bisphenol A co-treated with the compound co-treated with bisphenol S] results in increased expression of NLGN3 mRNA (PMID 36041667)
- [bisphenol A co-treated with the compound co-treated with bisphenol S] results in increased expression of NLRP1A mRNA (PMID 36041667)
- [bisphenol A co-treated with the compound co-treated with bisphenol S] results in increased expression of NME1 mRNA (PMID 36041667)
- [bisphenol A co-treated with the compound co-treated with bisphenol S] results in increased expression of NME2 mRNA (PMID 36041667)
- [bisphenol A co-treated with the compound co-treated with bisphenol S] results in decreased expression of NMT1 mRNA (PMID 36041667)
- [bisphenol A co-treated with the compound co-treated with bisphenol S] results in decreased expression of NMT2 mRNA (PMID 36041667)
- [bisphenol A co-treated with the compound co-treated with bisphenol S] results in decreased expression of NOD2 mRNA (PMID 36041667)
- [bisphenol A co-treated with the compound co-treated with bisphenol S] results in decreased expression of NOL7 mRNA (PMID 36041667)
- [bisphenol A co-treated with the compound co-treated with bisphenol S] results in increased expression of NOP2 mRNA (PMID 36041667)
- [bisphenol A co-treated with the compound co-treated with bisphenol S] results in decreased expression of NOSIP mRNA (PMID 36041667)
- [bisphenol A co-treated with the compound co-treated with bisphenol S] results in decreased expression of NPC1 mRNA (PMID 36041667)
- [bisphenol A co-treated with the compound co-treated with bisphenol S] results in increased expression of NPC2 mRNA (PMID 36041667)
- [bisphenol A co-treated with the compound co-treated with bisphenol S] results in decreased expression of NPHP1 mRNA (PMID 36041667)
- [bisphenol A co-treated with the compound co-treated with bisphenol S] results in decreased expression of NPM1 mRNA (PMID 36041667)
- [bisphenol A co-treated with the compound co-treated with bisphenol S] results in increased expression of NPR2 mRNA (PMID 36041667)
- [bisphenol A co-treated with the compound co-treated with bisphenol S] results in decreased expression of NPTX2 mRNA (PMID 36041667)
- [bisphenol A co-treated with the compound co-treated with bisphenol S] results in decreased expression of NR1D1 mRNA (PMID 36041667)
- [bisphenol A co-treated with the compound co-treated with bisphenol S] results in decreased expression of NR2C2AP mRNA (PMID 36041667)
- [bisphenol A co-treated with the compound co-treated with bisphenol S] results in decreased expression of NR2F6 mRNA (PMID 36041667)
- [bisphenol A co-treated with the compound co-treated with bisphenol S] results in decreased expression of NR4A1 mRNA (PMID 36041667)
- [bisphenol A co-treated with the compound co-treated with bisphenol S] results in decreased expression of NRBP1 mRNA (PMID 36041667)
- [bisphenol A co-treated with the compound co-treated with bisphenol S] results in decreased expression of NRG1 mRNA (PMID 36041667)
- [bisphenol A co-treated with the compound co-treated with bisphenol S] results in increased expression of NRM mRNA (PMID 36041667)
- [bisphenol A co-treated with the compound co-treated with bisphenol S] results in decreased expression of NRXN2 mRNA (PMID 36041667)
- [bisphenol A co-treated with the compound co-treated with bisphenol S] results in decreased expression of NSG1 mRNA (PMID 36041667)
- [bisphenol A co-treated with the compound co-treated with bisphenol S] results in increased expression of NSG2 mRNA (PMID 36041667)
- [bisphenol A co-treated with the compound co-treated with bisphenol S] results in increased expression of NSMCE1 mRNA (PMID 36041667)
- [bisphenol A co-treated with the compound co-treated with bisphenol S] results in increased expression of NTRK3 mRNA (PMID 36041667)
- [bisphenol A co-treated with the compound co-treated with bisphenol S] results in increased expression of NTSR2 mRNA (PMID 36041667)
- [bisphenol A co-treated with the compound co-treated with bisphenol S] results in decreased expression of NUAK1 mRNA (PMID 36041667)
- [bisphenol A co-treated with the compound co-treated with bisphenol S] results in decreased expression of NUB1 mRNA (PMID 36041667)
- [bisphenol A co-treated with the compound co-treated with bisphenol S] results in decreased expression of NUDT2 mRNA (PMID 36041667)
- [bisphenol A co-treated with the compound co-treated with bisphenol S] results in decreased expression of NUDT3 mRNA (PMID 36041667)
- [bisphenol A co-treated with the compound co-treated with bisphenol S] results in decreased expression of NUDT4 mRNA (PMID 36041667)
- [bisphenol A co-treated with the compound co-treated with bisphenol S] results in decreased expression of NUMA1 mRNA (PMID 36041667)
- [bisphenol A co-treated with the compound co-treated with bisphenol S] results in decreased expression of NUMBL mRNA (PMID 36041667)
- [bisphenol A co-treated with the compound co-treated with bisphenol S] results in decreased expression of NUP43 mRNA (PMID 36041667)
- [bisphenol A co-treated with the compound co-treated with bisphenol S] results in decreased expression of NUSAP1 mRNA (PMID 36041667)
- [bisphenol A co-treated with the compound co-treated with bisphenol S] results in increased expression of OAS1B mRNA (PMID 36041667)
- [bisphenol A co-treated with the compound co-treated with bisphenol S] results in decreased expression of OASL mRNA (PMID 36041667)
- [bisphenol A co-treated with the compound co-treated with bisphenol S] results in decreased expression of OASL2 mRNA (PMID 36041667)
- [bisphenol A co-treated with the compound co-treated with bisphenol S] results in increased expression of OAZ1 mRNA (PMID 36041667)
- [bisphenol A co-treated with the compound co-treated with bisphenol S] results in decreased expression of OCIAD1 mRNA (PMID 36041667)
- [bisphenol A co-treated with the compound co-treated with bisphenol S] results in decreased expression of ODF2 mRNA (PMID 36041667)
- [bisphenol A co-treated with the compound co-treated with bisphenol S] results in increased expression of OLIG1 mRNA (PMID 36041667)
- [bisphenol A co-treated with the compound co-treated with bisphenol S] results in increased expression of OMG mRNA (PMID 36041667)
- [bisphenol A co-treated with the compound co-treated with bisphenol S] results in increased expression of OPALIN mRNA (PMID 36041667)
- [bisphenol A co-treated with the compound co-treated with bisphenol S] results in increased expression of ORMDL2 mRNA (PMID 36041667)
- [bisphenol A co-treated with the compound co-treated with bisphenol S] results in decreased expression of OSBP2 mRNA (PMID 36041667)
- [bisphenol A co-treated with the compound co-treated with bisphenol S] results in increased expression of OTUB1 mRNA (PMID 36041667)
- [bisphenol A co-treated with the compound co-treated with bisphenol S] results in decreased expression of OVOL1 mRNA (PMID 36041667)
- [bisphenol A co-treated with the compound co-treated with bisphenol S] results in increased expression of OXLD1 mRNA (PMID 36041667)
- [bisphenol A co-treated with the compound co-treated with bisphenol S] results in increased expression of PABPC2 mRNA (PMID 36041667)
- [bisphenol A co-treated with the compound co-treated with bisphenol S] results in decreased expression of PABPN1 mRNA (PMID 36041667)
- [bisphenol A co-treated with the compound co-treated with bisphenol S] results in decreased expression of PACSIN1 mRNA (PMID 36041667)
- [bisphenol A co-treated with the compound co-treated with bisphenol S] results in increased expression of PAFAH1B2 mRNA (PMID 36041667)
- [bisphenol A co-treated with the compound co-treated with bisphenol S] results in decreased expression of PALM mRNA (PMID 36041667)
- [bisphenol A co-treated with the compound co-treated with bisphenol S] results in increased expression of PANK4 mRNA (PMID 36041667)
- [bisphenol A co-treated with the compound co-treated with bisphenol S] results in increased expression of PAOX mRNA (PMID 36041667)
- [bisphenol A co-treated with the compound co-treated with bisphenol S] results in decreased expression of PAQR5 mRNA (PMID 36041667)
- [bisphenol A co-treated with the compound co-treated with bisphenol S] results in decreased expression of PAQR6 mRNA (PMID 36041667)
- [bisphenol A co-treated with the compound co-treated with bisphenol S] results in decreased expression of PAQR7 mRNA (PMID 36041667)
- [bisphenol A co-treated with the compound co-treated with bisphenol S] results in decreased expression of PARP3 mRNA (PMID 36041667)
- [bisphenol A co-treated with the compound co-treated with bisphenol S] results in increased expression of PATL1 mRNA (PMID 36041667)
- [bisphenol A co-treated with the compound co-treated with bisphenol S] results in increased expression of PAXX mRNA (PMID 36041667)
- [bisphenol A co-treated with the compound co-treated with bisphenol S] results in decreased expression of PBX2 mRNA (PMID 36041667)
- [bisphenol A co-treated with the compound co-treated with bisphenol S] results in decreased expression of PCBD2 mRNA (PMID 36041667)
- [bisphenol A co-treated with the compound co-treated with bisphenol S] results in increased expression of PCBP1 mRNA (PMID 36041667)
- [bisphenol A co-treated with the compound co-treated with bisphenol S] results in increased expression of PCBP2 mRNA (PMID 36041667)
- [bisphenol A co-treated with the compound co-treated with bisphenol S] results in decreased expression of PCBP3 mRNA (PMID 36041667)
- [bisphenol A co-treated with the compound co-treated with bisphenol S] results in decreased expression of PCBP4 mRNA (PMID 36041667)
- [bisphenol A co-treated with the compound co-treated with bisphenol S] results in decreased expression of PCDH10 mRNA (PMID 36041667)
- [bisphenol A co-treated with the compound co-treated with bisphenol S] results in decreased expression of PCGF1 mRNA (PMID 36041667)
- [bisphenol A co-treated with the compound co-treated with bisphenol S] results in increased expression of PCK2 mRNA (PMID 36041667)
- [bisphenol A co-treated with the compound co-treated with bisphenol S] results in increased expression of PCMT1 mRNA (PMID 36041667)
- [bisphenol A co-treated with the compound co-treated with bisphenol S] results in increased expression of PCNA mRNA (PMID 36041667)
- [bisphenol A co-treated with the compound co-treated with bisphenol S] results in increased expression of PCNP mRNA (PMID 36041667)
- [bisphenol A co-treated with the compound co-treated with bisphenol S] results in decreased expression of PCSK1N mRNA (PMID 36041667)
- [bisphenol A co-treated with the compound co-treated with bisphenol S] results in decreased expression of PCYT1B mRNA (PMID 36041667)
- [bisphenol A co-treated with the compound co-treated with bisphenol S] results in increased expression of PDCD4 mRNA (PMID 36041667)
- [bisphenol A co-treated with the compound co-treated with bisphenol S] results in increased expression of PDE6D mRNA (PMID 36041667)
- [bisphenol A co-treated with the compound co-treated with bisphenol S] results in decreased expression of PDIA3 mRNA (PMID 36041667)
- [bisphenol A co-treated with the compound co-treated with bisphenol S] results in increased expression of PDIA4 mRNA (PMID 36041667)
- [bisphenol A co-treated with the compound co-treated with bisphenol S] results in decreased expression of PDPK1 mRNA (PMID 36041667)
- [bisphenol A co-treated with the compound co-treated with bisphenol S] results in increased expression of PDXP mRNA (PMID 36041667)
- [bisphenol A co-treated with the compound co-treated with bisphenol S] results in increased expression of PDZD7 mRNA (PMID 36041667)
- [bisphenol A co-treated with the compound co-treated with bisphenol S] results in decreased expression of PDZD9 mRNA (PMID 36041667)
- [bisphenol A co-treated with the compound co-treated with bisphenol S] results in increased expression of PEA15 mRNA (PMID 36041667)
- [bisphenol A co-treated with the compound co-treated with bisphenol S] results in increased expression of PELI1 mRNA (PMID 36041667)
- [bisphenol A co-treated with the compound co-treated with bisphenol S] results in increased expression of PERM1 mRNA (PMID 36041667)
- [bisphenol A co-treated with the compound co-treated with bisphenol S] results in decreased expression of PEX6 mRNA (PMID 36041667)
- [bisphenol A co-treated with the compound co-treated with bisphenol S] results in decreased expression of PFDN6 mRNA (PMID 36041667)
- [bisphenol A co-treated with the compound co-treated with bisphenol S] results in increased expression of PFKL mRNA (PMID 36041667)
- [bisphenol A co-treated with the compound co-treated with bisphenol S] results in increased expression of PFKP mRNA (PMID 36041667)
- [bisphenol A co-treated with the compound co-treated with bisphenol S] results in decreased expression of PFN2 mRNA (PMID 36041667)
- [bisphenol A co-treated with the compound co-treated with bisphenol S] results in decreased expression of PGAP6 mRNA (PMID 36041667)
- [bisphenol A co-treated with the compound co-treated with bisphenol S] results in decreased expression of PGLS mRNA (PMID 36041667)
- [bisphenol A co-treated with the compound co-treated with bisphenol S] results in increased expression of PGM1 mRNA (PMID 36041667)
- [bisphenol A co-treated with the compound co-treated with bisphenol S] results in decreased expression of PHF8L mRNA (PMID 36041667)
- [bisphenol A co-treated with the compound co-treated with bisphenol S] results in increased expression of PI4KB mRNA (PMID 36041667)
- [bisphenol A co-treated with the compound co-treated with bisphenol S] results in increased expression of PIANP mRNA (PMID 36041667)
- [bisphenol A co-treated with the compound co-treated with bisphenol S] results in increased expression of PIAS1 mRNA (PMID 36041667)
- [bisphenol A co-treated with the compound co-treated with bisphenol S] results in decreased expression of PIAS4 mRNA (PMID 36041667)
- [bisphenol A co-treated with the compound co-treated with bisphenol S] results in increased expression of PICALM mRNA (PMID 36041667)
- [bisphenol A co-treated with the compound co-treated with bisphenol S] results in decreased expression of PICK1 mRNA (PMID 36041667)
- [bisphenol A co-treated with the compound co-treated with bisphenol S] results in decreased expression of PIGQ mRNA (PMID 36041667)
- [bisphenol A co-treated with the compound co-treated with bisphenol S] results in decreased expression of PIGU mRNA (PMID 36041667)
- [bisphenol A co-treated with the compound co-treated with bisphenol S] results in decreased expression of PIM3 mRNA (PMID 36041667)
- [bisphenol A co-treated with the compound co-treated with bisphenol S] results in decreased expression of PIN1 mRNA (PMID 36041667)
- [bisphenol A co-treated with the compound co-treated with bisphenol S] results in decreased expression of PIP5K1A mRNA (PMID 36041667)
- [bisphenol A co-treated with the compound co-treated with bisphenol S] results in increased expression of PITPNM1 mRNA (PMID 36041667)
- [bisphenol A co-treated with the compound co-treated with bisphenol S] results in decreased expression of PJA1 mRNA (PMID 36041667)
- [bisphenol A co-treated with the compound co-treated with bisphenol S] results in decreased expression of PKN1 mRNA (PMID 36041667)
- [bisphenol A co-treated with the compound co-treated with bisphenol S] results in increased expression of PLA2G6 mRNA (PMID 36041667)
- [bisphenol A co-treated with the compound co-treated with bisphenol S] results in decreased expression of PLA2R1 mRNA (PMID 36041667)
- [bisphenol A co-treated with the compound co-treated with bisphenol S] results in decreased expression of PLBD2 mRNA (PMID 36041667)
- [bisphenol A co-treated with the compound co-treated with bisphenol S] results in increased expression of PLEKHA1 mRNA (PMID 36041667)
- [bisphenol A co-treated with the compound co-treated with bisphenol S] results in increased expression of PLEKHB1 mRNA (PMID 36041667)
- [bisphenol A co-treated with the compound co-treated with bisphenol S] results in increased expression of PLEKHN1 mRNA (PMID 36041667)
- [bisphenol A co-treated with the compound co-treated with bisphenol S] results in increased expression of PLPP1 mRNA (PMID 36041667)
- [bisphenol A co-treated with the compound co-treated with bisphenol S] results in decreased expression of PLPPR3 mRNA (PMID 36041667)
- [bisphenol A co-treated with the compound co-treated with bisphenol S] results in increased expression of PMM2 mRNA (PMID 36041667)
- [bisphenol A co-treated with the compound co-treated with bisphenol S] results in decreased expression of PNO1 mRNA (PMID 36041667)
- [bisphenol A co-treated with the compound co-treated with bisphenol S] results in decreased expression of PNOC mRNA (PMID 36041667)
- [bisphenol A co-treated with the compound co-treated with bisphenol S] results in increased expression of PNP mRNA (PMID 36041667)
- [bisphenol A co-treated with the compound co-treated with bisphenol S] results in increased expression of PNPLA6 mRNA (PMID 36041667)
- [bisphenol A co-treated with the compound co-treated with bisphenol S] results in decreased expression of POLR1G mRNA (PMID 36041667)
- [bisphenol A co-treated with the compound co-treated with bisphenol S] results in increased expression of POLR2K mRNA (PMID 36041667)
- [bisphenol A co-treated with the compound co-treated with bisphenol S] results in increased expression of POLR3H mRNA (PMID 36041667)
- [bisphenol A co-treated with the compound co-treated with bisphenol S] results in increased expression of POMGNT2 mRNA (PMID 36041667)
- [bisphenol A co-treated with the compound co-treated with bisphenol S] results in increased expression of POP5 mRNA (PMID 36041667)
- [bisphenol A co-treated with the compound co-treated with bisphenol S] results in decreased expression of POR mRNA (PMID 36041667)
- [bisphenol A co-treated with the compound co-treated with bisphenol S] results in decreased expression of POU2F2 mRNA (PMID 36041667)
- [bisphenol A co-treated with the compound co-treated with bisphenol S] results in decreased expression of POU2F3 mRNA (PMID 36041667)
- [bisphenol A co-treated with the compound co-treated with bisphenol S] results in decreased expression of PPARD mRNA (PMID 36041667)
- [bisphenol A co-treated with the compound co-treated with bisphenol S] results in decreased expression of PPFIA3 mRNA (PMID 36041667)
- [bisphenol A co-treated with the compound co-treated with bisphenol S] results in decreased expression of PPIA mRNA (PMID 36041667)
- [bisphenol A co-treated with the compound co-treated with bisphenol S] results in increased expression of PPID mRNA (PMID 36041667)
- [bisphenol A co-treated with the compound co-treated with bisphenol S] results in increased expression of PPIH mRNA (PMID 36041667)
- [bisphenol A co-treated with the compound co-treated with bisphenol S] results in decreased expression of PPIL2 mRNA (PMID 36041667)
- [bisphenol A co-treated with the compound co-treated with bisphenol S] results in decreased expression of PPIP5K1 mRNA (PMID 36041667)
- [bisphenol A co-treated with the compound co-treated with bisphenol S] results in decreased expression of PPME1 mRNA (PMID 36041667)
- [bisphenol A co-treated with the compound co-treated with bisphenol S] results in increased expression of PPP1CB mRNA (PMID 36041667)
- [bisphenol A co-treated with the compound co-treated with bisphenol S] results in decreased expression of PPP1R14A mRNA (PMID 36041667)
- [bisphenol A co-treated with the compound co-treated with bisphenol S] results in decreased expression of PPP1R14B mRNA (PMID 36041667)
- [bisphenol A co-treated with the compound co-treated with bisphenol S] results in increased expression of PPP1R3A mRNA (PMID 36041667)
- [bisphenol A co-treated with the compound co-treated with bisphenol S] results in decreased expression of PPP1R9B mRNA (PMID 36041667)
- [bisphenol A co-treated with the compound co-treated with bisphenol S] results in decreased expression of PPP2R2B mRNA (PMID 36041667)
- [bisphenol A co-treated with the compound co-treated with bisphenol S] results in increased expression of PPP3CA mRNA (PMID 36041667)
- [bisphenol A co-treated with the compound co-treated with bisphenol S] results in decreased expression of PPP5C mRNA (PMID 36041667)
- [bisphenol A co-treated with the compound co-treated with bisphenol S] results in decreased expression of PPP6R3 mRNA (PMID 36041667)
- [bisphenol A co-treated with the compound co-treated with bisphenol S] results in decreased expression of PRAM1 mRNA (PMID 36041667)
- [bisphenol A co-treated with the compound co-treated with bisphenol S] results in increased expression of PRAMEX2 mRNA (PMID 36041667)
- [bisphenol A co-treated with the compound co-treated with bisphenol S] results in increased expression of PRDM16 mRNA (PMID 36041667)
- [bisphenol A co-treated with the compound co-treated with bisphenol S] results in increased expression of PRDX2 mRNA (PMID 36041667)
- [bisphenol A co-treated with the compound co-treated with bisphenol S] results in decreased expression of PRKACA mRNA (PMID 36041667)
- [bisphenol A co-treated with the compound co-treated with bisphenol S] results in decreased expression of PRKACB mRNA (PMID 36041667)
- [bisphenol A co-treated with the compound co-treated with bisphenol S] results in increased expression of PRKCG mRNA (PMID 36041667)
- [bisphenol A co-treated with the compound co-treated with bisphenol S] results in decreased expression of PRPF31 mRNA (PMID 36041667)
- [bisphenol A co-treated with the compound co-treated with bisphenol S] results in decreased expression of PRPF40B mRNA (PMID 36041667)
- [bisphenol A co-treated with the compound co-treated with bisphenol S] results in decreased expression of PRPF8 mRNA (PMID 36041667)
- [bisphenol A co-treated with the compound co-treated with bisphenol S] results in decreased expression of PRR12 mRNA (PMID 36041667)
- [bisphenol A co-treated with the compound co-treated with bisphenol S] results in increased expression of PRR13 mRNA (PMID 36041667)
- [bisphenol A co-treated with the compound co-treated with bisphenol S] results in decreased expression of PRR7 mRNA (PMID 36041667)
- [bisphenol A co-treated with the compound co-treated with bisphenol S] results in decreased expression of PRRC2A mRNA (PMID 36041667)
- [bisphenol A co-treated with the compound co-treated with bisphenol S] results in decreased expression of PRRT1 mRNA (PMID 36041667)
- [bisphenol A co-treated with the compound co-treated with bisphenol S] results in decreased expression of PRSS12 mRNA (PMID 36041667)
- [bisphenol A co-treated with the compound co-treated with bisphenol S] results in decreased expression of PRSS35 mRNA (PMID 36041667)
- [bisphenol A co-treated with the compound co-treated with bisphenol S] results in increased expression of PRSS53 mRNA (PMID 36041667)
- [bisphenol A co-treated with the compound co-treated with bisphenol S] results in increased expression of PSMA1 mRNA (PMID 36041667)
- [bisphenol A co-treated with the compound co-treated with bisphenol S] results in decreased expression of PSMA3 mRNA (PMID 36041667)
- [bisphenol A co-treated with the compound co-treated with bisphenol S] results in decreased expression of PSMA7 mRNA (PMID 36041667)
- [bisphenol A co-treated with the compound co-treated with bisphenol S] results in decreased expression of PSMB1 mRNA (PMID 36041667)
- [bisphenol A co-treated with the compound co-treated with bisphenol S] results in decreased expression of PSMB3 mRNA (PMID 36041667)
- [bisphenol A co-treated with the compound co-treated with bisphenol S] results in increased expression of PSMB5 mRNA (PMID 36041667)
- [bisphenol A co-treated with the compound co-treated with bisphenol S] results in decreased expression of PSMD13 mRNA (PMID 36041667)
- [bisphenol A co-treated with the compound co-treated with bisphenol S] results in increased expression of PSMD2 mRNA (PMID 36041667)
- [bisphenol A co-treated with the compound co-treated with bisphenol S] results in decreased expression of PSMD3 mRNA (PMID 36041667)
- [bisphenol A co-treated with the compound co-treated with bisphenol S] results in increased expression of PSMD4 mRNA (PMID 36041667)
- [bisphenol A co-treated with the compound co-treated with bisphenol S] results in increased expression of PSME1 mRNA (PMID 36041667)
- [bisphenol A co-treated with the compound co-treated with bisphenol S] results in decreased expression of PSME2 mRNA (PMID 36041667)
- [bisphenol A co-treated with the compound co-treated with bisphenol S] results in increased expression of PSMG3 mRNA (PMID 36041667)
- [bisphenol A co-treated with the compound co-treated with bisphenol S] results in decreased expression of PSPC1 mRNA (PMID 36041667)
- [bisphenol A co-treated with the compound co-treated with bisphenol S] results in decreased expression of PSTPIP2 mRNA (PMID 36041667)
- [bisphenol A co-treated with the compound co-treated with bisphenol S] results in decreased expression of PTGES3 mRNA (PMID 36041667)

Compound: bisphenol F (MeSH C000611646)
